Relations of Homo sapiens DNAH8 in Comparative Toxicogenomics Database, through Pathway Commons
Pathway Commons computed the links between genes from records about chemicals. Many just mean that two genes share a chemical or a treatment in the cited papers.

DNAH8 has its state changed by CXCL8 [PMID 25435355, 28238931]; HSPA1A [PMID 25435355, 31730894].
DNAH8 is affected by 2,3,7,8-tetrachlorodibenzodioxine [PMID 21998131]; Aflatoxin B2 alpha [PMID 30157460]; Arsenic [PMID 25304211]; aflatoxin B1 [PMID 30157460]; benzo[a]pyrene [PMID 25435355, 27901495]; benzo[e]pyrene [PMID 30157460]; bisphenol A [PMID 31601247, 33376534]; dioxygen [PMID 26516004]; methapyrilene [PMID 30157460]; sodium arsenite [PMID 28589171]; valproic acid [PMID 29154799].